Organism: Homo sapiens
Source: ICELLNET v2

Ligand -> receptor pairs (+ joins subunits):
IL16 -> CD4 (PMID 10438516, 7615501)
MIF -> CD74 (PMID 12782713)
IL16 -> CD9 (PMID 29884309, 16144798)
MIF -> CXCR2 (PMID 17435771)
MIF -> CXCR4 (PMID 17435771)
ICAM5 -> IL6R (PMID 32822567)
IGFBP7 -> IL6R (PMID 32822567)
IGFBPL1 -> IL6R (PMID 32822567)
LTF -> IL6R (PMID 32822567)
WFIKKN2 -> IL6R (PMID 32822567)
CD248 -> IL6R (PMID 35922511)
CD1B -> IL6ST (PMID 35922511)
TXLNA -> STX1A (PMID 12558796)
TXLNA -> STX3 (PMID 12558796)
TXLNA -> STX4 (PMID 12558796)

Ligand-side genes: CD1B (T-cell surface glycoprotein CD1b); CD248 (Endosialin); ICAM5 (Intercellular adhesion molecule 5); IGFBP7 (Insulin-like growth factor-binding protein 7); IGFBPL1 (Insulin-like growth factor-binding protein-like 1); IL16 (Pro-interleukin-16); LTF (Lactotransferrin); MIF (Macrophage migration inhibitory factor); TXLNA (Alpha-taxilin); WFIKKN2 (WAP, Kazal, immunoglobulin, Kunitz and NTR domain-containing protein 2)
Receptor genes: CD4 (T-cell surface glycoprotein CD4); CD74 (HLA class II histocompatibility antigen gamma chain); CD9 (CD9 antigen); CXCR2 (C-X-C chemokine receptor type 2); CXCR4 (C-X-C chemokine receptor type 4); IL6R (Interleukin-6 receptor subunit alpha); IL6ST (Interleukin-6 receptor subunit beta); STX1A (Syntaxin-1A); STX3 (Syntaxin-3); STX4 (Syntaxin-4)

Signalling family: Cytokine